shox (ZFIN:ZDB-GENE-051030-21)
Organism: Danio rerio
Type: Gene Ontology causal activity model

Annotated activities:
- shox acts causally upstream of or within bone mineralization [mutant phenotype: PMID 25483930]
- shox acts causally upstream of or within pectoral fin development [mutant phenotype: PMID 27861128]
- shox acts causally upstream of or within cell population proliferation [mutant phenotype: PMID 28642734]
- shox acts causally upstream of or within ossification [mutant phenotype: PMID 25483930]